Btbd7 (MGI:MGI:1917858)
GO-CAM causal activity model. Organism: Mus musculus.

Annotated activities:
- Btbd7 acts causally upstream of or within regulation of branching involved in salivary gland morphogenesis [mutant phenotype: PMID 20671187]
- Btbd7 has no recorded molecular function [no data found: GO_REF:0000015]